3 reactions in ModelSEED biochemistry, ordered through shared intermediates.

1. NADP + Hydrouracil <=> NADPH + H+ + Uracil
  5,6-Dihydrouracil:NADP+ oxidoreductase, rxn00720; EC 1.3.1.2
2. H2O + Hydrouracil <=> H+ + 3-Ureidopropanoate
  5,6-Dihydrouracil amidohydrolase, rxn01626; EC 3.5.2.2; dG'0 -2.5 +/- 0.5 kcal/mol (openTECR)
3. H2O + 2 H+ + 3-Ureidopropanoate => CO2 + NH3 + beta-Alanine
  N-Carbamoyl-beta-alanine amidohydrolase, rxn00654; EC 3.5.1.6

The MetaCyc pathway above is uracil degradation I (reductive).
Classes: Uracil Degradation; Pyrimidine Nucleobase Degradation; Pyrimidine Ribonucleoside Degradation; Pyrimidine Nucleotide Degradation; Other Amino Acid Biosynthesis; Nucleoside and Nucleotide Degradation; Amino Acid Biosynthesis; Degradation/Utilization/Assimilation
Contained in: superpathway of pyrimidine ribonucleosides degradation